Pathway figure: Molecular, mechanical and regulatory models of the V-type H+  ATPase
Paper: Signaling to the apical membrane and to the paracellular pathway: changes  in the cytosolic proteome of Aedes Malpighian tubules. Klaus W. Beyenbach, et al. J Exp Biol. 2009 Feb 1;212(3):329-340. PMC2727076, F7

Caption: Molecular, mechanical and regulatory models of the V-type H+ ATPase. (A) Molecular model. Subunits of catalytic complex V1 bear capital letters; subunits of the V0 complex in the apical membrane bear small letters. (B) Mechanical model of the proton pump consisting of a stator and rotor. (C) Regulatory model. The phosphorylation of subunit C is thought to be instrumental in the assembly of the two complexes to form the active proton pump. Candidate kinases (PK) that might phosphorylate subunit C are protein kinase A and/or protein kinase C.
